Type: protein
Organism: Homo sapiens

Curated causal relations that act on it:
- HNF1A (Hepatocyte nuclear factor 1-alpha) increases the expression of [this protein] by transcriptional regulation (indirect).
  Evidence (PMID 2044952; Homo sapiens; 2): Hepatocyte nuclear factor (HNF)-4_/_, HNF-1_, and vHNF-1 regulate the cell-specific expression of the human dihydrodiol dehydrogenase (DD)4/[this protein] gene. HNF-1_ binds to the target element in the rat DBP gene in the liver, while vHNF-1 recognizes a target element in extrahepatic tissues. The ability of vHNF-1-A to activate the rat DBP gene is much higher than that of vHNF-1-C.
- HNF1B (Hepatocyte nuclear factor 1-beta) increases the expression of [this protein] by transcriptional regulation (indirect).
  Evidence (PMID 2044952; Homo sapiens, ACHN cell; 2): Hepatocyte nuclear factor (HNF)-4_/_, HNF-1_, and vHNF-1 regulate the cell-specific expression of the human dihydrodiol dehydrogenase (DD)4/[this protein] gene.HNF-1_ binds to the target element in the rat DBP gene in the liver, while vHNF-1 recognizes a target element in extrahepatic tissues. The ability of vHNF-1-A to activate the rat DBP gene is much higher than that of vHNF-1-C.
- HNF4A (Hepatocyte nuclear factor 4-alpha) increases the expression of [this protein] by transcriptional regulation (indirect).
  Evidence (PMID 2044952; Homo sapiens, ACHN cell; 2): Hepatocyte nuclear factor (HNF)-4_/_, HNF-1_, and vHNF-1 regulate the cell-specific expression of the human dihydrodiol dehydrogenase (DD)4/[this protein] gene. HNF-4_ is a necessary factor for the activation of the human DD4 gene. is much higher than that of vHNF-1-C.
- HNF4G (Hepatocyte nuclear factor 4-gamma) increases the expression of [this protein] by transcriptional regulation (indirect).
  Evidence (PMID 2044952; Homo sapiens, ACHN cell; 2): Hepatocyte nuclear factor (HNF)-4_/_, HNF-1_, and vHNF-1 regulate the cell-specific expression of the human dihydrodiol dehydrogenase (DD)4/[this protein] gene. HNF-4_ is a necessary factor for the activation of the human DD4 gene. is much higher than that of vHNF-1-C.

Regulated entity: AKR1C4
Identifier: P17516
Protein name: Aldo-keto reductase family 1 member C4